A compound

Properties
  Formula: C41H64O15
  Exact mass: 796.4245
  Mol weight: 796.94

Classification
  Lipids > ST  Sterol lipids > ST01 Sterols > ST0112 Cardanolides and derivatives
  Phytochemical compounds > Terpenoids > Steroids > Cardanolide
  Glycosides > O-glycosides > Cardiac glycosides

Name of this compound: Diginatin
KEGG compound C08861
Also called: Diginatigenin 3-O-tridigitoxoside

Cross-references
  CAS: 52589-12-5
  PubChem: 11054
  LIPIDMAPS: LMST01120012
  KNApSAcK: C00003615
  NIKKAJI: J9.943K
